MNXR163692: cyclooctat-9-en-7-ol,hydrogen-donor:oxygen oxidoreductase (5-hydroxylating)

Reaction: Reduced acceptor + Cyclooctat-9-en-7-ol + O2 = Cyclooctat-9-ene-5,7-diol + Acceptor + H2O
Not balanced or not checked.
Compounds:
- Reduced acceptor (MNXM1102419; keggC:C00030)
- Cyclooctat-9-en-7-ol (MNXM728777; keggC:C20834), C20H34O, charge 0, SMILES CC(C)[C@@H]1CC[C@@]2(C)C[C@H]3[C@@H](C)CC[C@@H]3[C@](C)(O)C/C=C/12
- O2 (MNXM735438; chebi:15379), O2, charge 0, SMILES O=O
- Cyclooctat-9-ene-5,7-diol (MNXM814707; keggC:C21978), C20H34O2, charge 0, SMILES CC(C)[C@@H]1CC[C@@]2(C)C[C@@H]3[C@H]([C@@H](O)C[C@@H]3C)[C@](C)(O)C/C=C/12
- Acceptor (MNXM8975; keggC:C00028)
- H2O (WATER; mnx:WATER), H2O, charge 0, SMILES [H]O[H]
EC numbers: 1.14.99.61 (cyclooctat-9-en-7-ol 5-monooxygenase)

The same reaction in each source database:
- KEGG R12177 (cyclooctat-9-en-7-ol,hydrogen-donor:oxygen oxidoreductase (5-hydroxylating)): Cyclooctat-9-en-7-ol + Reduced acceptor + Oxygen <=> Cyclooctat-9-ene-5,7-diol + Acceptor + H2O
